SCF E3 ubiquitin ligase complex, FBXO42 variant
Organism: Homo sapiens
Complex Portal accession: CPX-7983
Also called: SCF-FBXO42 complex; CRL1-FBXO42 complex; SCF-FBX42 complex
Assembly: Heterotetramer

E3 ubiquitin ligase which catalyzes the transfer of ubiquitin from an E2 enzyme to a substrate bound to a substrate receptor by promoting the formation of an isopeptide bond between the Ub carboxy-terminus and specific lysine side chains on the substrate. SCF-FBXO42 target proteins include the Notch signaling pathway transcriptional regulator RBPJ (Q06330).

Properties: The cullin protein (CUL1) acts as an assembly factor that provides a scaffold for assembly of a RING box-domain protein (RBX1), the adaptor protein (SKP1) and a substrate receptor. CUL1 consists of an N-terminal helical region that adopts a long stalk-like structure and binds the SKP1-F box protein, and a C-terminal globular domain that binds RBX1. CUL1 binds the SKP1-F box protein complex through the N-terminal portion of its first cullin repeat interacting with both SKP1 and the F-box motif

Gene Ontology: ubiquitin binding (GO:0043130); ubiquitin protein ligase activity (GO:0061630); SCF ubiquitin ligase complex (GO:0019005); SCF-dependent proteasomal ubiquitin-dependent protein catabolic process (GO:0031146)

Components:
1. RBX1 (E3 ubiquitin-protein ligase RBX1, UniProt P62877), 1 copy
2. SKP1 (S-phase kinase-associated protein 1, UniProt P63208), 1 copy
3. CUL1 (Cullin-1, UniProt Q13616), 1 copy
4. FBXO42 (F-box only protein 42, UniProt Q6P3S6), 1 copy

EC: 2.3.2.32
PDB structures: 1LDJ
Evidence: biological system reconstruction evidence based on inference from background scientific knowledge used in manual assertion (ECO:0005547)
References: PMID 34445249, PMID 15520277, PMID 36129980